Curated chemical-gene interactions, Comparative Toxicogenomics Database
Organism: Homo sapiens

The compound results in increased activity of protein:
- NR1I3 (PMID 28927721)

Compound: ZR 777 (MeSH C030940)
